Examples of two pathways of histone modification by polycomb complexes leading to suppression of selected TSG
A Tox21 Approach to Altered Epigenetic Landscapes: Assessing Epigenetic Toxicity Pathways Leading to Altered Gene Expression and Oncogenic Transformation In Vitro. Craig L. Parfett, et al. Int J Mol Sci. 2017 Jun;18(6):1179. PMC5486002, Figure 5

Examples of two pathways of histone modification by polycomb complexes leading to suppression of selected TSG. Two potentially reinforcing pathways (one pathway leading from experimentally up-regulated BMI1 expression, in red connecting arrows, and the other pathway leading from experimental down-regulation of p16 the gene, in orange connecting arrows, respectively.) that could lead to stable TSG repression are mapped. Vertical (up or down) arrows beside pathway components indicate experimental manipulations that resulted in TSG suppression (p16 down-regulation, in orange, BMI1 up-regulation, in red, at the origin of the two large arrows indicating the pathways of subsequent effects) (note increased H3K27me3 levels at the p16/INK4A gene promoter following from its engineered down-regulation were not confirmed, although other gene promoters were affected. In other cell lines, over-expression of PRC2 components resulted in p16/INK4A repression). Several points at which chemical perturbations affect the pathway and mentioned in the text of the review are also indicated (blue arrows). The two reinforcing epigenetic pathways were constructed from information in: [,] (small connecting arrows and large Xs indicate the normal forward or blocking activities, respectively, within the pathways that were changed due to p16 down-regulation or BMI1 up-regulation. AP-1 Activator protein 1 transcription factor; ATM, Ataxia telangiectasia gene mutated serine/threonine kinase; ATR, ataxia telangiectasia and Rad3 related serine/threonine kinase; AKT, serine/threonine kinase, protein kinase B; CDK 2/4, cyclin-dependent kinases 2 or 4; ERK, extracellular regulated MAP kinase; E2F1, E2F transcription factor 1/retinoblastoma-associated protein 1; DKK1-3, dickkopf WNT signaling pathway inhibitors 1-3; LEF/TCF, lymphoid enhancer binding factor/T cell-specific transcription factor; pRB, retinoblastoma protein; pRB-P, phosphorylated retinoblastoma protein; ROS, reactive oxygen species; SFRP5, secreted frizzled related protein 5; WNT, wingless-type MMTV integration site.

Automatic matches of the figure's words to Homo sapiens gene names (unchecked): CTNNB1, BMI1, PRC1, RBBP4, ATR, ATM, DNMT1, DNMT3B, E2F1, DKK1, SFRP5, DKK2, DKK3, CDK4
